Glyceraldehyde-3-phosphate dehydrogenase is heme chaperone
Organism: Saccharomyces cerevisiae S288C
Type: Gene Ontology causal activity model
Gene products: TDH3

Activities:
1. heme binding, enabled by TDH3 [mutant phenotype: PMID 30012884]
   occurs in: cytosol [PMID 11158358]
   part of: heme transport [PMID 27247412]